# PDK1 (pyruvate dehydrogenase kinase 1)

Organism: Homo sapiens
Source: PhosphoSitePlus regulatory sites

Modified sites with a known effect (3):
- Y243 phosphorylation: ARRLCDLyYINSPEL | function: intracellular localization | note: localized to mitochondria in cancer cells | PMID 22195962
- T338 phosphorylation: LFNYMYStAPRPRVE | domain HATPase_c | function: enzymatic activity, induced | process: carcinogenesis, induced; cell growth, induced | PMID 26942675; 31578148
- T346 phosphorylation: APRPRVEtSRAVPLA | domain HATPase_c | function: enzymatic activity, induced | process: cell growth, induced | note: mitochondrial Akt-PDK1 signaling in maintaining tumor cell proliferation in hypoxia | PMID 27505672

Protein type: EC 2.7.11.2; KINASE; Kinase, protein; Mitochondrial; Protein kinase, Ser/Thr (non-receptor); Protein kinase, atypical
UniProt: Q15118
